Organism: Homo sapiens

Complexes listed under this subunit:
Keratin-80- Keratin-82 dimer complex: KRT80, [this subunit] [ComplexPortal; PMID 14755292, 26181054]

Subunit: KRT82